Curated chemical-gene interactions, Comparative Toxicogenomics Database
Organism: organism not stated

Interactions in context:
- CYP1A2 protein results in increased metabolism of the compound (PMID 15834531)

Compound: tizanidine (MeSH C023754)
